Organism: Homo sapiens
Assembly: Heterodimer

Components:
- MEN1 (Menin, UniProt O00255), 1 copy
- JUND (Transcription factor JunD, UniProt P17535), 1 copy

Disease: Multiple endocrine neoplasia type 1 (MEN1) [MONDO:0007540]: a rare inherited cancer syndrome, characterized by the development of neuroendocrine tumors of the parathyroid, pancreas, and anterior pituitary gland, and less commonly the adrenal cortical gland, with other non-endocrine tumors in some patients.; Familial isolated hyperparathyroidism [MONDO:0015027]: Autosomal dominant disorder characterized by hypercalcemia, elevated parathyroid hormone (PTH) levels, and uniglandular or multiglandular parathyroid tumors.
PDB structures: 3u86
Evidence: physical interaction evidence used in manual assertion (ECO:0000353); intact:EBI-15969205
References: PMID 22327296

Complex: Menin-JUND transcription inhibition complex
Complex Portal accession: CPX-497

Transcription inhibitor complex. Menin binds the Jun family transcription factor JUND and blocks JNK kinase-mediated JUND phosphorylation, thereby inhibiting transcriptional activation.

Properties: MENIN forms a deep pocket that binds JUND.

Gene Ontology: transcriptional repressor complex (GO:0017053); negative regulation of transcription from RNA polymerase II promoter (GO:0000122)